MNXR184082: reaction in the MetaNetX namespace

Reaction: NifDK-M-cluster (MNXM1101020) + NifEN (MNXM744229) = NifDK (MNXM1101114) + NifEN-M-cluster (MNXM744225)
Not balanced or not checked.
Compounds:
- NifDK-M-cluster (MNXM1101020; seedM:cpd36439)
- NifEN (MNXM744229; seedM:cpd36418), C10H17N4O4S2*6, charge 1, SMILES [*]N[C@@H](C[S-])C(=O)[*][*][NH2+][C@@H](CS)C(=O)[*][*][NH2+][C@@H](CC(N)=O)C([*])=O
- NifDK (MNXM1101114; seedM:cpd36906), C9H14N4O2S*4, charge 2, SMILES [*][NH2+][C@@H](CS)C(=O)[*][*][NH2+][C@@H](CC1=CNC=N1)C([*])=O
- NifEN-M-cluster (MNXM744225; seedM:cpd36404)

The same reaction in each source database:
- ModelSEED rxn41490: NifEN-M-cluster + NifDK = NifEN + NifDK-M-cluster
